 zinc, cadmium and lead efflux system (Lead, cadmium, zinc and mercury-transporting ATPase, zntA, UniProt P37617)

Organism: Escherichia coli K-12
EC: 3.6.3.3; 3.6.3.5

Function:
Involved in nucleotide binding. Involved in export of lead, cadmium, zinc and mercury.

Transport:
Zinc [Cytosol] + Adenosine triphosphate [Cytosol] + Water [Cytosol] => Adenosine diphosphate + Phosphate [Cytosol] + Hydrogen Ion [Cytosol] + Zinc [Periplasmic Space]; enzyme in Inner Membrane